Receptor: Rxra
Organism: Mus musculus
Protein name: Retinoic acid receptor RXR-alpha

Ligands in cell-cell communication lists:
- Fabp5 (Fatty acid-binding protein 5): listed by LIANA mouse consensus, OmniPath ligrecextra; PMID 32196115
- Tgs1 (Trimethylguanosine synthase): listed by LIANA mouse consensus, OmniPath ligrecextra; PMID 32196115
- 13-cis-Retinoic acid: listed by MEBOCOST; metabolite nuclear receptor
- 9-cis-Retinoic acid: listed by MEBOCOST; metabolite nuclear receptor
- Rac3 (Ras-related C3 botulinum toxin substrate 3): listed by Ding 2016
- Retinal: listed by MEBOCOST; metabolite nuclear receptor
- all-trans-Retinoic acid: listed by MEBOCOST; metabolite nuclear receptor